One subsystem of OptFlux repository model iTT548, a genome-scale metabolic model of an organism that the file does not name: 17 reactions and 16 genes.

1. 3-Phospho-D-glycerate:NAD+ 2-oxidoreductase, EC 1.1.1.95
   Nicotinamide adenine dinucleotide (NAD) + D-Glycerate 3-phosphate → Hydron + Nicotinamide adenine dinucleotide (NADH) + 3-Phosphonooxypyruvate  (cytoplasm)
   Genes: TTC0586 or TTC1209

2. phosphoserine aminotransferase, EC 2.6.1.52
   L-Glutamate + 3-Phosphonooxypyruvate → alpha-Ketoglutaric acid + Phosphatidyl-L-serine  (cytoplasm)

3. 3-phosphoserine phosphatase, EC 3.1.3.3
   H2O + Phosphatidyl-L-serine → L-Serine + Orthophosphate  (cytoplasm)

4. L-Serine:pyruvate aminotransferase, EC 2.6.1.51
   L-Serine + Pyruvate → L-Alanine + Hydroxypyruvate  (cytoplasm)
   Genes: TTC1813

5. L-serine ammonia-lyase, EC 4.3.1.17, 4.3.1.19
   L-Serine → Pyruvate + Ammonia  (cytoplasm)
   Genes: (TTC0387 or TTC0667) or TTC1708

6. 5,10-Methylenetetrahydrofolate:glycine hydroxymethyltransferase, EC 2.1.2.1
   Glycine + H2O + 5,10-Methylenetetrahydrofolate ⇌ L-Serine + 5,6,7,8-Tetrahydrofolate  (cytoplasm)
   Genes: TTC1160

7. serine hydroxymethyltransferase, EC 2.1.2.1
   L-Serine + 5,6,7,8-Tetrahydrofolate → Glycine + H2O + 5,10-Methenyltetrahydrofolate  (cytoplasm)
   Genes: TTC1160

8. glycine:lipoylprotein oxidoreductase (decarboxylating and acceptor-aminomethylating), EC 1.4.4.2
   Glycine + Lipoylprotein → CO2 + S-Aminomethyldihydrolipoylprotein  (cytoplasm)
   Genes: TTC0150 or TTC0151

9. S-aminomethyldihydrolipoylprotein:(6S)-tetrahydrofolate aminomethyltransferase (ammonia-forming), EC 2.1.2.10
   5,6,7,8-Tetrahydrofolate + S-Aminomethyldihydrolipoylprotein → Ammonia + 5,10-Methylenetetrahydrofolate + Dihydrolipoylprotein  (cytoplasm)
   Genes: TTC0148

10. dihydrolipoylprotein:NAD+ oxidoreductase, EC 1.8.1.4
   Nicotinamide adenine dinucleotide (NAD) + Dihydrolipoylprotein → Hydron + Nicotinamide adenine dinucleotide (NADH) + Lipoylprotein  (cytoplasm)
   Genes: TTC1700 or TTC1753

11. Acetyl-CoA:glycine C-acetyltransferase, EC 2.3.1.29
   Coenzyme A (CoA) + L-2-Amino-3-oxobutanoate ⇌ Glycine + Acetyl-CoA  (cytoplasm)
   Genes: TTC1219

12. acyl-CoA hydrolase, EC 3.1.2.20
   2 H2O + Acetyl-CoA → 5 Hydron + Coenzyme A (CoA) + Glyoxylate  (cytoplasm)
   Genes: TTC1452

13. malate-CoA ligase, EC 6.2.1.9
   Adenosine 5'-triphosphate (ATP) + Coenzyme A (CoA) + L-Malate → Adenosine 5'-diphosphate (ADP) + Orthophosphate + (3S)-3-carboxy-3-hydroxypropionyl-CoA  (cytoplasm)

14. malyl-CoA lyase, EC 4.1.3.24
   (3S)-3-carboxy-3-hydroxypropionyl-CoA → Acetyl-CoA + Glyoxylate  (cytoplasm)

15. serine-glyoxylate transaminase, EC 2.6.1.45
   L-Serine + Glyoxylate → Glycine + Hydroxypyruvate  (cytoplasm)

16. L-threonine:NAD+ oxidoreductase, EC 1.1.1.103
   L-Threonine + Nicotinamide adenine dinucleotide (NAD) → Hydron + Nicotinamide adenine dinucleotide (NADH) + L-2-Amino-3-oxobutanoate  (cytoplasm)
   Genes: TTC0201

17. 2-phosphoglycerate kinase, EC 2.7.1.165
   Adenosine 5'-triphosphate (ATP) + D-Glycerate → Adenosine 5'-diphosphate (ADP) + Hydron + D-Glycerate 2-phosphate  (cytoplasm)
   Genes: TTC0121

Genes: TTC1813, TTC0586, TTC1209, TTC0387, TTC0667, TTC1708, TTC1160, TTC0150, TTC0151, TTC0148, TTC1700, TTC1753, TTC1219, TTC0201, TTC0121, TTC1452

Subsystem: Glycine and Serine Metabolism